Curated model of A. baumannii AYE (BioModels MODEL2406250007): ALA transport
Organism: Acinetobacter baumannii AYE
3 reactions and 1 gene.

1. L-alanine transport via ABC system
   L-Alanine [extracellular space] + ATP [cytosol] + H2O [cytosol] => ADP [cytosol] + L-Alanine [cytosol] + H+ [cytosol] + Phosphate [cytosol]

2. L alanine reversible transport via proton symport
   L-Alanine [extracellular space] + H+ [extracellular space] => L-Alanine [cytosol] + H+ [cytosol]

3. Alanine-Sodium symporter
   L-Alanine [extracellular space] + Sodium [extracellular space] => L-Alanine [cytosol] + Sodium [cytosol]
   Genes: ABAYE_RS04005